KCNN4 (potassium calcium-activated channel subfamily N member 4)
Homo sapiens, PhosphoSitePlus regulatory sites

Protein type: Channel, potassium; Membrane protein, integral; Membrane protein, multi-pass
UniProt: O15554

Modified sites with a known effect (3):
- T329 phosphorylation: AWMFYKHtRRKESHA | domain CaMBD | function: activity, inhibited | note: inhibition during prolonged PMA treatment (not short-term) | PMID 12029379
- S334 phosphorylation: KHTRRKEsHAARRHQ | domain CaMBD | function: activity, inhibited | protein binding: Calmodulin (disrupted) | note: inhibits channel current, inhibits Ca++ influx | PMID 25274816
- H358 phosphorylation: FRQVRLKhRKLREQV | domain CaMBD | function: activity, induced | PMID 17157250; 18796614
